Network: Telomerase activity
KEGG network element N00239, Homo sapiens
Type: Reference

Definition:
TERC // DNA

Steps:
(1) TERC has lost its interaction or reaction with DNA.

Metabolites:
DNA (C00039)

Genes:
TERC; telomerase RNA component (GeneID 7012)

Network maps:
Gastric cancer (nt06261)
Hepatocellular carcinoma (nt06263)
Telomerase activity (cancer) (nt06232)

References:
Shay JW. Role of Telomeres and Telomerase in Aging and Cancer. Cancer Discov 6:584-93 (2016) doi:10.1158/2159-8290.CD-16-0062
Aubert G and Lansdorp PM. Telomeres and aging. Physiol Rev 88:557-79 (2008) doi:10.1152/physrev.00026.2007
